MNXR107888: formylmethanofuran:ferredoxin oxidoreductase

Reaction: CO2 (MNXM13) + methanofuran (MNXM162764) + 2 a reduced ferredoxin [iron-sulfur] cluster (MNXM169) + H(+) (MNXM1) = 2 an oxidized ferredoxin [iron-sulfur] cluster (MNXM178) + N-formylmethanofuran (MNXM726625) + H2O (WATER)
Mass and charge balanced.
EC numbers: 1.2.7.12 (formylmethanofuran dehydrogenase)

The same reaction in each source database:
- KEGG R03015 (formylmethanofuran:ferredoxin oxidoreductase): Formylmethanofuran + 2 Oxidized ferredoxin + H2O <=> Methanofuran + 2 Reduced ferredoxin + CO2 + 2 H+
